Viroplasms (virion factories) associate with LDs in RV-infected cells
Emerging Role of Lipid Droplets in Host/Pathogen Interactions. Eva Herker, et al. J Biol Chem. 2012 Jan 20;287(4):2280-2287. PMC3268388, F2

Viroplasms (virion factories) associate with LDs in RV-infected cells. Upper panel, during the RV life cycle, infectious virions (TLPs) enter enterocytes through endocytosis, whereby the outer layer is removed within endocytic vesicles. DLPs actively transcribe the viral RNA into mRNA, which is released and serves as a template for translation and viral RNA replication. Viral RNA replication and the first steps of viral assembly occur in inclusion bodies called viroplasms, colocalizing with cellular LDs, which might serve as an assembly platform. Two viral proteins, NSP2 and NSP5, bind to LDs to form viroplasm-like structures. These viroplasm-like structures then associate with precore complexes (VP1, VP3, and viral RNA), VP2, and VP6 at the surface of LDs (highlighted in the lower panels). Through a yet to be defined mechanism, viroplasms form, and DLPs assemble and traffic to the ER, where they interact with NSP4 and are processed to become TLPs, which are released through the exocytotic pathway.
